Pathway figure: Adaptor proteins mediating the signaling of TLR receptors
Paper: Adaptor molecules mediate negative regulation of macrophage inflammatory pathways: a closer look. Mirza S. Baig, et al. Front Immunol. 2024;15(NA). PMC10933033, F1
Text mining of the figure suggests these Homo sapiens genes: TLR2, TLR4, TREM2, TIRAP, CLIP4, DOK3, MYD88, SOST, GRB2, TRAF6, NLRC5, TRAF3, IRF3, IRF5

Caption: Adaptor proteins mediating the signaling of TLR receptors. TLR signaling is mediated via two pathways: MyD88-dependent and TRIF-dependent pathway. In the MyD88-dependent pathway, TIRAP mediates the interaction of MyD88 with TLR2/4 for the initiation of the signaling cascade. The adaptor proteins SOCS-1, IRAK1/4, CLIP170, and Triad3A inhibit the function of TIRAP. MyD88 recruits IRAK-1, which will be phosphorylated and bind to TRAF6. Once activated, TRAF6 acts as an E3 ubiquitin ligase, ubiquitinates, and activates NEMO, IKKα, and IKKβ to induce the phosphorylation of IκB and subsequent dissociation from NF-κB, resulting in the nuclear translocation of NF-κB. SOCS-1, Ub-DOK-3, NLRC5, and IRF7 inhibit the activation of IKKα/β, downregulating the NF-κB pathway. In parallel, MyD88 induces the p38, MAPK, and JNK/ERK signaling for the activation and translocation of AP-1 in the nucleus. In the TRIF-dependent pathway, TRIF indirectly interacts with TLR4 via TRAM and activates IRF3 via TRAF3, which translocates in the nucleus and induces the expression of IFN-β. The role of TRIF is inhibited by SARM. DAP12 associates with TREM2 upon stimulation and induces the phosphorylation and translocation of DOK-3 on the cell membrane, resulting in the inhibition of MAPK and ERK pathways. Meanwhile, ubiquitin-mediated degradation of DOK-3 leads to SOS1 degradation and inhibition of ERK pathway. TLR2/4, Toll-like receptor 2/4; TIRAP, TIR domain-containing adaptor protein; MyD88, myeloid differentiation 88; IRAK-1/4/M, interleukin-1 receptor-associated kinase 1/4/M; TRAF3/6, TNF receptor associated factor 3/6; NEMO, nuclear factor-κB essential modulator; IKKα/β, inhibitory kappa B kinase α/β; NF-κB, nuclear factor-κB; SOCS-1, suppressor of cytokine signaling-1; CLIP170, cytoplasmic linker protein 170; NLRC5, NOD-like receptor family caspase recruitment domain family domain containing 5; DOK-3, downstream of kinase 3; DAP12, DNAX-activating protein of 12 kDa; Grb2, growth factor receptor-bound protein 2; SOS1, Son of sevenless homolog 1; TRIF, TIR domain-containing adaptor-inducing interferon-β; TRAM, TRIF-related adaptor molecule; SARM, Sterile α and Armadillo motif-containing protein; DAB2, Disabled-2; IRF3/5/7, interferon regulatory factor 3/5/7; AP-1, activator protein 1; IFN-β, interferon-β; NLRs, nucleotide-binding oligomerization domain (NOD)–leucine-rich repeat (LRR)-containing receptors; CLRs, C-type lectin receptors. Created with BioRender.com
